Pathway: adenosylcobalamin biosynthesis
Organism: Brucella anthropi (strain ATCC 49188 / DSM 6882 / CCUG 24695 / JCM 21032 / LMG 3331 / NBRC 15819 / NCTC 12168 / Alc 37) (Ochrobactrum anthropi)

Class: Cofactor biosynthesis

Member: Cobalamin biosynthesis protein CobD, gene cobD (Oant_1891), UniProt A6X053
  Location: Cell membrane; Multi-pass membrane protein
  Function: Converts cobyric acid to cobinamide by the addition of aminopropanol on the F carboxylic group.
  Evidence for the pathway: by sequence model
Member: Cobyric acid synthase, gene cobQ (Oant_1872), UniProt A6X034
  Function: Catalyzes amidations at positions B, D, E, and G on adenosylcobyrinic A,C-diamide. NH(2) groups are provided by glutamine, and one molecule of ATP is hydrogenolyzed for each amidation.
  Evidence for the pathway: by sequence model

Sub-pathway: cob(II)yrinate a,c-diamide from precorrin-2 (aerobic route)
Step 9 of 10: Hydrogenobyrinate a,c-diamide synthase, gene cobB (Oant_1889), UniProt A6X051, EC 6.3.5.9
  hydrogenobyrinate + 2 L-glutamine + 2 ATP + 2 H2O = hydrogenobyrinate a,c-diamide + 2 L-glutamate + 2 ADP + 2 phosphate + 2 H(+) [RHEA:12544]
  Cofactors: Mg(2+)
  Evidence for the pathway: by sequence model

Sub-pathway: cob(II)yrinate a,c-diamide from sirohydrochlorin (anaerobic route)
Step 6 of 10: Cobalt-precorrin-5B C(1)-methyltransferase, gene cbiD (Oant_1887), UniProt A6X049, EC 2.1.1.195
  Co-precorrin-5B + S-adenosyl-L-methionine = Co-precorrin-6A + S-adenosyl-L-homocysteine [RHEA:26285]
  Evidence for the pathway: by sequence model

Sub-pathway: adenosylcobalamin from cob(II)yrinate a,c-diamide
Step 7 of 7: Adenosylcobinamide-GDP ribazoletransferase, gene cobS (Oant_2361), UniProt A6X1H1, EC 2.7.8.26
  alpha-ribazole + adenosylcob(III)inamide-GDP = adenosylcob(III)alamin + GMP + H(+) [RHEA:16049]
  alpha-ribazole 5'-phosphate + adenosylcob(III)inamide-GDP = adenosylcob(III)alamin 5'-phosphate + GMP + H(+) [RHEA:23560]
  Cofactors: Mg(2+)
  Location: Cell inner membrane; Multi-pass membrane protein
  Function: Joins adenosylcobinamide-GDP and alpha-ribazole to generate adenosylcobalamin (Ado-cobalamin). Also synthesizes adenosylcobalamin 5'-phosphate from adenosylcobinamide-GDP and alpha-ribazole 5'-phosphate.
  Evidence for the pathway: by sequence model
